D-alanine degradation in Serratia proteamaculans (strain 568)

Class: Amino-acid degradation

Sub-pathway: NH(3) and pyruvate from D-alanine
Step 1 of 1: D-amino acid dehydrogenase, gene dadA (Spro_2746), UniProt A8GFF7, EC 1.4.99.-
  a D-alpha-amino acid + A + H2O = a 2-oxocarboxylate + AH2 + NH4(+) [RHEA:18125]
  Cofactors: FAD
